TRIM31 (Homo sapiens): relations recorded in Comparative Toxicogenomics Database
Gene-to-gene relations here were derived automatically, often by joining two papers through a shared chemical. They need not mean that one gene acts on the other.

TRIM31 is affected by Arsenic [PMID 25304211]; CGP 52608 [PMID 28238834]; N(alpha)-methyl-L-tryptophan [PMID 31054353]; N-Nitrosopyrrolidine [PMID 32234424]; O-methyleugenol [PMID 32234424]; Resveratrol [PMID 23557933]; S-(1,2-dichlorovinyl)-L-cysteine [PMID 35811015]; all-trans-retinoic acid [PMID 16951191, 23830798]; benzo[a]pyrene [PMID 27901495, 32234424]; capecitabine [PMID 36183961]; cisplatin [PMID 27392435]; crocidolite asbestos [PMID 29523930]; cyclosporin A [PMID 27989131]; ethyl methanesulfonate [PMID 23649840]; isotretinoin [PMID 18769122]; lipopolysaccharide [PMID 35811015]; methyl methanesulfonate [PMID 23649840]; paracetamol [PMID 29067470]; perfluorononanoic acid [PMID 32588087]; perfluorooctane-1-sulfonic acid [PMID 32588087]; perfluorooctanoic acid [PMID 32588087]; phenobarbital [PMID 19084549]; propanal [PMID 26079696]; sodium arsenate [PMID 12727804]; sodium arsenite [PMID 12727804, 25879800, 34032870].
TRIM31 is affected by zinc sulfate [PMID 16330358].
TRIM31 is in a complex with RORA.